glyceraldehyde dehydrogenase (FAD-containing)
Rhea reaction RHEA:36047

Enzyme classification: EC 1.2.99.8, glyceraldehyde dehydrogenase (FAD-containing)
Equation: D-glyceraldehyde + A + H2O = (R)-glycerate + AH2 + H(+)
Left side:
- D-glyceraldehyde: CHEBI:17378; formula C3H6O3, charge 0; SMILES O=C[C@H](O)CO
- A [hydrogen acceptor]: CHEBI:13193; formula R, charge 0; SMILES *
- H2O [water]: CHEBI:15377; formula H2O, charge 0; SMILES O
Right side:
- (R)-glycerate [D-glycerate]: CHEBI:16659; formula C3H5O4, charge -1; SMILES O=C([O-])[C@H](O)CO
- AH2 [hydrogen donor]: CHEBI:17499; formula H2R, charge 0; SMILES [H]*[H]
- H(+) [hydron]: CHEBI:15378; formula H, charge 1; SMILES [H+]
Reaction SMILES (left to right): [H]C(=O)[C@H](O)CO.*.[H]O[H]>>O=C([O-])[C@H](O)CO.[H]*[H].[H+]
Status: approved, chemically balanced.
Gene Ontology function: GO:0043795 glyceraldehyde oxidoreductase activity
Cross-references: MetaCyc GLYCERALDEHYDE-DEHYDRO-RXN; KEGG R10324
General form of 2 reaction(s):
- D-glyceraldehyde + NAD(+) + H2O = (R)-glycerate + NADH + 2 H(+) (RHEA:30783)
- D-glyceraldehyde + NADP(+) + H2O = (R)-glycerate + NADPH + 2 H(+) (RHEA:40163)

Enzymes curated in Swiss-Prot (4 proteins, 2 organisms):
- Aromatoleum aromaticum (strain DSM 19018 / LMG 30748 / EbN1) (Azoarcus sp. (strain EbN1)): aorB, Aldehyde oxidoreductase tungsten-binding subunit AorB (Q5P143; experimental; PMID:30766522)
- Sulfolobus acidocaldarius (strain ATCC 33909 / DSM 639 / JCM 8929 / NBRC 15157 / NCIMB 11770): cutA, Glyceraldehyde dehydrogenase large chain (Q4J6M3; experimental; PMID:10095793); cutC, Glyceraldehyde dehydrogenase small chain (Q4J6M5; experimental; PMID:10095793); cutB, Glyceraldehyde dehydrogenase medium chain (Q4J6M6; experimental; PMID:10095793)

Literature: PMID:10095793
